Biotransformation rule bt0214: 2,5-Cyclohexadiene-1,4-diol derivative -> 1,4-Benzenediol derivative (EAWAG-BBD)

Aerobic Likelihood: Neutral
EAWAG-BBD Reaction(s):
- 2,5-Dichloro-2,5-cyclohexadiene-1,4-diol (OC1C=C(Cl)C(O)C=C1Cl) + NAD+ => 2,5-Dichlorohydroquinone (Oc1cc(Cl)c(O)cc1Cl) + NADH + H+; catalysed by 2,5-dichloro-2,5-cyclohexadiene-1,4-diol dehydrogenase (EC 1.3.1.-); reference: Nagata Y, Ohtomo R, Miyauchi K, Fukuda M, Yano K, Takagi M. J Bacteriol (1994) 176(11): 3117-25.
Comments:
The 2,5-Cyclohexadiene-1,4-diol derivative at present can have any stereochemistry, since the stereochemistry of the enzyme reaction has not yet been determined.
Enzymes whose known reactions match this rule in silico (enviLink):  (EC 1.3.1.-).